thiosulfate reductase (quinone)
Rhea reaction RHEA:50736

Enzyme classification: EC 1.8.5.5, thiosulfate reductase (quinone)
Equation: a quinone + hydrogen sulfide + sulfite + 2 H(+) = thiosulfate + a quinol
Left side:
- a quinone [1,4-benzoquinones]: CHEBI:132124; formula C6O2R4, charge 0; SMILES [1*]C1=C([2*])C(=O)C([3*])=C([4*])C1=O
- hydrogen sulfide [hydrosulfide]: CHEBI:29919; formula HS, charge -1; SMILES [SH-]
- sulfite: CHEBI:17359; formula O3S, charge -2; SMILES O=S([O-])[O-]
- 2 x H(+) [hydron]: CHEBI:15378; formula H, charge 1; SMILES [H+]
Right side:
- thiosulfate [trioxidosulfanidosulfate(1−)]: CHEBI:33542; formula HO3S2, charge -1; SMILES O=S(=O)([O-])S
- a quinol [hydroquinones]: CHEBI:24646; formula C6H2O2R4, charge 0; SMILES [1*]c1c([2*])c(O)c([3*])c([4*])c1O
Reaction SMILES (left to right): [1*]C1=C([2*])C(=O)C([3*])=C([4*])C1=O.[H][S-].O=S([O-])[O-].[H+].[H+]>>[H]SS(=O)(=O)[O-].[1*]C1=C(O)C([4*])=C([3*])C(O)=C1[2*]
Status: approved, chemically balanced.
Cross-references: MetaCyc RXN-18002
General form of 2 reaction(s):
- ubiquinone-10 + hydrogen sulfide + sulfite + 2 H(+) = ubiquinol-10 + thiosulfate (RHEA:38359)
- a menaquinone + hydrogen sulfide + sulfite + 2 H(+) = a menaquinol + thiosulfate (RHEA:50892)

Enzymes curated in Swiss-Prot (1 proteins, 1 organisms):
- Salmonella typhimurium (strain LT2 / SGSC1412 / ATCC 700720): phsA, Thiosulfate reductase molybdopterin-containing subunit PhsA (P37600; experimental; PMID:22081391)

Literature: PMID:22081391, PMID:3108233, PMID:6384182, PMID:7751291, PMID:7737516
